Reaction: H2O + S-Methyl-L-cysteine <-> Pyruvate + NH3 + Methanethiol (SABIO-RK)
MetaNetX Reaction: MNXR133250

Bacillus sp.: dimethylpropiothetin dethiomethylase (EC 4.4.1.3). Source: Thermostable S-alkylcysteine alpha, beta-lyase from a thermophile: purification and properties (PMID 1368609).
  - H2O + S-Methyl-L-cysteine => Pyruvate + NH3 + Methanethiol; cofactor Pyridoxal phosphate; pH 9.5, 50 °C; Vmax 0.011 mol s^-1 g^-1, concentration(Pyridoxal phosphate) 1e-05 M, Km(S-Methyl-L-cysteine) 0.0051 M, Vmax/Km(S-Methyl-L-cysteine) 2.167 l g^-1 s^-1, concentration(S-Methyl-L-cysteine) 0 to 0.02 M
  - S-Methyl-L-cysteine + H2O => Pyruvate + Methanethiol + NH3; inhibited by Phenylhydrazine; cofactor Pyridoxal phosphate
  - H2O + S-Methyl-L-cysteine => Pyruvate + NH3 + Methanethiol; inhibited by p-Chloromercuribenzoate; cofactor Pyridoxal phosphate
Proteus vulgaris: tryptophanase (EC 4.1.99.1), tnaA (P28796). Source: Role of aspartate-133 and histidine-458 in the mechanism of tryptophan indole-lyase from Proteus vulgaris (PMID 14503866).
  - S-Methyl-L-cysteine + H2O => Methanethiol + NH3 + Pyruvate; rate law Michaelis-Menten; recombinant; pH 8, 30 °C; kcat/Km(S-Methyl-L-cysteine) 238 M^-1 s^-1, Km(S-Methyl-L-cysteine) 0.0168 M, kcat 4.1 s^-1
  - S-Methyl-L-cysteine + H2O => Pyruvate + Methanethiol + NH3
  - S-Methyl-L-cysteine + H2O => NH3 + Pyruvate + Methanethiol
Proteus vulgaris: tryptophanase (EC 4.1.99.1), tnaA (P28796). Source: Tryptophanase from Proteus vulgaris: the conformational rearrangement in the active site, induced by the mutation of Tyrosine 72 to phenylalanine, and its mechanistic consequences (PMID 16455316).
  - S-Methyl-L-cysteine + H2O => NH3 + Pyruvate + Methanethiol
  values for mutant Y72F, pH 7.8, 30.0 °C: Km(S-Methyl-L-cysteine) 0.00018 M, kcat(S-Methyl-L-cysteine) 0.0051 s^-1, kcat/Km(S-Methyl-L-cysteine) 27.7 M^-1 s^-1
Streptococcus anginosus: cystathionine gamma-lyase (EC 4.4.1.1), lcd (Q8L0M8). Source: lcd from Streptococcus anginosus encodes a C-S lyase with alpha,beta-elimination activity that degrades L-cysteine (PMID 12480900).
  - H2O + S-Methyl-L-cysteine => Methanethiol + NH3 + Pyruvate; cofactor Pyridoxal phosphate; rate law Michaelis-Menten; recombinant; pH 8, 37 °C; Km(S-Methyl-L-cysteine) 0.01313 M, concentration(unknown compound) 0.000223 mg/ml, Vmax 0.01218 mol s^-1 g^-1, concentration(Pyridoxal phosphate) 1e-05 M
Synechocystis sp.: dimethylpropiothetin dethiomethylase (EC 4.4.1.3), Q9ZHG9. Source: Evidence for cysteine persulfide as reaction product of L-Cyst(e)ine C-S-lyase (C-DES) from Synechocystis. Analyses using cystine analogues and recombinant C-DES (PMID 9867829).
  - S-Methyl-L-cysteine + H2O => Pyruvate + NH3 + Methanethiol; rate law Michaelis-Menten; recombinant; pH 7.3, 30 °C; Km(S-Methyl-L-cysteine) 0.0057 M, kcat 20 s^-1, kcat/Km(S-Methyl-L-cysteine) 3500 M^-1 s^-1, concentration(unknown compound) 0.003 to 0.02 mg/ml